References for The Flavin-based Extracellular Electron Transfer (F-EET) Family (TC 5.B.14)
============================================================

Burton, J.A.J., M.J. Edwards, D.J. Richardson, and T.A. Clarke. (2025). Electron Transport Across Bacterial Cell Envelopes. Annu. Rev. Biochem. [Epub: Ahead of Print]
Light, S.H., L. Su, R. Rivera-Lugo, J.A. Cornejo, A. Louie, A.T. Iavarone, C.M. Ajo-Franklin, and D.A. Portnoy. (2018). A flavin-based extracellular electron transfer mechanism in diverse Gram-positive bacteria. Nature 562: 140-144.
Méheust, R., S. Huang, R. Rivera-Lugo, J.F. Banfield, and S.H. Light. (2021). Post-translational flavinylation is associated with diverse extracytosolic redox functionalities throughout bacterial life. Elife 10:. [Epub: Ahead of Print]